MNXR182030: quinone reductase

Reaction: H(+) + NADPH + 2-methoxy-6-all-trans-nonaprenyl-1,4-benzoquinone = NADP(+) + 2-methoxy-6-(all-trans-nonaprenyl)benzene-1,4-diol
Mass and charge balanced.
EC numbers: 1.6.5.2 (NAD(P)H dehydrogenase (quinone))

The same reaction in each source database:
- ModelSEED rxn36790 (quinone reductase; DT-diaphorase; NAD(P)H dehydrogenase; NAD(P)H dehydrogenase (quinone); NAD(P)H menadione reductase; NAD(P)H-quinone dehydrogenase; NAD(P)H-quinone oxidoreductase; NAD(P)H2 dehydrogenase (quinone); NAD(P)H: (quinone-acceptor)oxidoreductase; NAD(P)H: menadione oxidoreductase; NAD(P)H:(quinone-acceptor) oxidoreductase; NAD(P)H:quinone oxidoreductase; NADH-menadione reductase; NQO1; NQOR-RXN.c.metaexp.CPD-11661_CPD-9870_NADP_NADPH; QR1; dehydrogenase, reduced nicotinamide adenine dinucleotide (phosphate, quinone); diaphorase; flavoprotein NAD(P)H-quinone reductase; menadione oxidoreductase; menadione reductase; naphthoquinone reductase; p-benzoquinone reductase; phylloquinone reductase; reduced NAD(P)H dehydrogenase; reduced nicotinamide-adenine dinucleotide (phosphate) dehydrogenase; viologen accepting pyridine nucleotide oxidoreductase; vitamin K reductase; vitamin-K reductase): NADPH + H+ + 2-nonaprenyl-6-methoxy-1,4-benzoquinone = NADP + 2-methoxy-6-all trans-nonaprenyl-2-methoxy-1,4-benzoquinol
- ModelSEED rxn36864 (quinone reductase; DT-diaphorase; NAD(P)H dehydrogenase; NAD(P)H dehydrogenase (quinone); NAD(P)H menadione reductase; NAD(P)H-quinone dehydrogenase; NAD(P)H-quinone oxidoreductase; NAD(P)H2 dehydrogenase (quinone); NAD(P)H: (quinone-acceptor)oxidoreductase; NAD(P)H: menadione oxidoreductase; NAD(P)H:(quinone-acceptor) oxidoreductase; NAD(P)H:quinone oxidoreductase; NADH-menadione reductase; NQO1; NQOR-RXN.d.metaexp.CPD-11661_CPD-9870_NADP_NADPH; QR1; dehydrogenase, reduced nicotinamide adenine dinucleotide (phosphate, quinone); diaphorase; flavoprotein NAD(P)H-quinone reductase; menadione oxidoreductase; menadione reductase; naphthoquinone reductase; p-benzoquinone reductase; phylloquinone reductase; reduced NAD(P)H dehydrogenase; reduced nicotinamide-adenine dinucleotide (phosphate) dehydrogenase; viologen accepting pyridine nucleotide oxidoreductase; vitamin K reductase; vitamin-K reductase): NADPH + H+ + 2-nonaprenyl-6-methoxy-1,4-benzoquinone = NADP + 2-methoxy-6-all trans-nonaprenyl-2-methoxy-1,4-benzoquinol
